Organism: Salmonella arizonae (strain ATCC BAA-731 / CDC346-86 / RSK2980)

Member: TDP-N-acetylfucosamine:lipid II N-acetylfucosaminyltransferase, gene wecF (SARI_03726), UniProt A9MJ17, EC 2.4.1.325
  beta-D-ManNAcA-(1->4)-alpha-D-GlcNAc-di-trans,octa-cis-undecaprenyl diphosphate + dTDP-4-acetamido-4,6-dideoxy-alpha-D-galactose = alpha-D-FucNAc4-(1->4)-beta-D-ManNAcA-(1->4)-D-GlcNAc-undecaprenyl diphosphate + dTDP + H(+) [RHEA:28759]
  Location: Cell inner membrane; Peripheral membrane protein
  Evidence for the pathway: by sequence model
Member: UDP-N-acetyl-D-mannosaminuronic acid transferase, gene wecG (SARI_03724), UniProt A9MJ15, EC 2.4.1.180
  UDP-N-acetyl-alpha-D-mannosaminouronate + N-acetyl-alpha-D-glucosaminyl-di-trans,octa-cis-undecaprenyl diphosphate = beta-D-ManNAcA-(1->4)-alpha-D-GlcNAc-di-trans,octa-cis-undecaprenyl diphosphate + UDP + H(+) [RHEA:28366]
  Evidence for the pathway: by sequence model
Member: Probable ECA polymerase, gene wzyE (SARI_03725), UniProt A9MJ16
  Location: Cell inner membrane; Multi-pass membrane protein
  Function: Probably involved in the polymerization of enterobacterial common antigen (ECA) trisaccharide repeat units.
  Evidence for the pathway: by sequence model

Pathway: enterobacterial common antigen biosynthesis (bacterial outer membrane biogenesis) in Salmonella arizonae (strain ATCC BAA-731 / CDC346-86 / RSK2980).
